(Glc)1 (GlcNAc)2 (Man)9 (PP-Dol)1
KEGG glycan G10598

## Properties
Mass: 2027.8 (PP-Dol)
Composition: (Glc)1 (GlcNAc)2 (Man)9 (PP-Dol)1

## Pathways
N-Glycan biosynthesis (map00510)
Metabolic pathways (map01100)

## Modules
N-glycan precursor biosynthesis (M00055)

## Cross-references
GlyTouCan: G24620AI
JCGGDB: JCGG-STR000072
